Air Pollutants (part 19 of 49)
Mus musculus, Comparative Toxicogenomics Database, MeSH D000393

- [Air Pollutants results in increased abundance of [Ozone co-treated with Soot]] which results in decreased expression of HEPACAM2 mRNA (PMID 34911549)
- [Air Pollutants results in increased abundance of Ozone] which results in decreased expression of HEPACAM2 mRNA (PMID 34911549)
- [Air Pollutants results in increased abundance of [Ozone co-treated with Soot]] which results in decreased expression of HEPH mRNA (PMID 34911549)
- [Air Pollutants results in increased abundance of Particulate Matter] which results in decreased expression of HEPHL1 mRNA (PMID 32579111)
- [Air Pollutants results in increased abundance of Particulate Matter] which results in increased expression of HERC6 mRNA (PMID 36008994)
- [Air Pollutants results in increased abundance of [Ozone co-treated with Soot]] which results in decreased expression of HERPUD1 mRNA (PMID 34911549)
- [Air Pollutants results in increased abundance of Ozone] which results in decreased expression of HERPUD1 mRNA (PMID 34911549)
- [Air Pollutants results in increased abundance of [Ozone co-treated with Soot]] which results in decreased expression of HES2 mRNA (PMID 34911549)
- [Air Pollutants results in increased abundance of Ozone] which results in decreased expression of HES2 mRNA (PMID 34911549)
- [Air Pollutants results in increased abundance of [Ozone co-treated with Soot]] which results in increased expression of HES6 mRNA (PMID 34911549)
- [Air Pollutants results in increased abundance of Ozone] which results in increased expression of HES6 mRNA (PMID 34911549)
- [Air Pollutants results in increased abundance of Particulate Matter] which results in increased expression of HEXB mRNA (PMID 32579111)
- [Air Pollutants results in increased abundance of [Ozone co-treated with Soot]] which results in decreased expression of HEY1 mRNA (PMID 34911549)
- [Air Pollutants results in increased abundance of Ozone] which results in decreased expression of HEY1 mRNA (PMID 27106289, 34911549)
- [Air Pollutants results in increased abundance of [Ozone co-treated with Soot]] which results in decreased expression of HFE mRNA (PMID 34911549)
- [Air Pollutants results in increased abundance of Ozone] which results in decreased expression of HFM1 mRNA (PMID 27106289)
- [Air Pollutants results in increased abundance of Particulate Matter] which results in increased expression of HGS mRNA (PMID 32579111)
- [Air Pollutants results in increased abundance of Ozone] which results in decreased expression of HHATL mRNA (PMID 34911549)
- [Air Pollutants results in increased abundance of Ozone] which results in increased expression of HHEX mRNA (PMID 27106289)
- [Air Pollutants results in increased abundance of Particulate Matter] which results in decreased expression of HHEX mRNA (PMID 33241196)
- [Air Pollutants results in increased abundance of Particulate Matter] which results in increased expression of HHIPL1 mRNA (PMID 32579111)
- [Air Pollutants results in increased abundance of Particulate Matter] which results in increased expression of HIBADH mRNA (PMID 32579111)
- [Air Pollutants results in increased abundance of Ozone] which results in increased expression of HIF1A mRNA (PMID 34911549)
- [Air Pollutants results in increased abundance of Particulate Matter] which results in increased expression of HIF1A mRNA (PMID 30682754)
- [Air Pollutants results in increased abundance of [Ozone co-treated with Soot]] which results in decreased expression of HIF3A mRNA (PMID 34911549)
- [Air Pollutants results in increased abundance of Ozone] which affects the expression of HIF3A mRNA (PMID 34911549)
- [Air Pollutants results in increased abundance of Ozone] which results in decreased expression of HIGD1B mRNA (PMID 34911549)
- [Air Pollutants results in increased abundance of [Ozone co-treated with Soot]] which results in decreased expression of HILPDA mRNA (PMID 34911549)
- [Air Pollutants results in increased abundance of Ozone] which results in decreased expression of HILPDA mRNA (PMID 34911549)
- [Air Pollutants results in increased abundance of Particulate Matter] which results in increased expression of HINFP mRNA (PMID 32579111)
- [Air Pollutants results in increased abundance of [Ozone co-treated with Soot]] which results in increased expression of HINT1 mRNA (PMID 34911549)
- [Air Pollutants results in increased abundance of Particulate Matter] which results in increased expression of HIP1 mRNA (PMID 32579111)
- [Air Pollutants results in increased abundance of Soot] which results in increased expression of HIPK2 mRNA (PMID 34911549)
- [Air Pollutants results in increased abundance of Particulate Matter] which results in increased expression of HIPK4 mRNA (PMID 32579111)
- [Air Pollutants results in increased abundance of [Ozone co-treated with Soot]] which results in increased expression of HIRIP3 mRNA (PMID 34911549)
- [Air Pollutants results in increased abundance of Ozone] which results in increased expression of HIRIP3 mRNA (PMID 34911549)
- [Air Pollutants results in increased abundance of Particulate Matter] which results in increased expression of HIRIP3 mRNA (PMID 34356074)
- [Air Pollutants results in increased abundance of Ozone] which results in increased expression of HIST1H2AO mRNA (PMID 27106289)
- [Air Pollutants results in increased abundance of Particulate Matter] which results in increased expression of HIVEP3 mRNA (PMID 32579111)
- [Air Pollutants results in increased abundance of Particulate Matter] which results in decreased expression of HJURP mRNA (PMID 36008994)
- [Air Pollutants results in increased abundance of Ozone] which results in decreased expression of HJV mRNA (PMID 34911549)
- [Air Pollutants results in increased abundance of Particulate Matter] which results in increased expression of HK1 mRNA (PMID 32579111)
- [Air Pollutants results in increased abundance of Soot] which results in increased expression of HK3 mRNA (PMID 34911549)
- [Air Pollutants results in increased abundance of Particulate Matter] which results in increased expression of HLCS mRNA (PMID 32579111)
- [Air Pollutants results in increased abundance of [Ozone co-treated with Soot]] which results in decreased expression of HLF mRNA (PMID 34911549)
- [Air Pollutants results in increased abundance of [Ozone co-treated with Soot]] which results in decreased expression of HMBOX1 mRNA (PMID 34911549)
- [Air Pollutants results in increased abundance of [Ozone co-treated with Soot]] which results in decreased expression of HMCN1 mRNA (PMID 34911549)
- [Air Pollutants results in increased abundance of Ozone] which results in decreased expression of HMCN1 mRNA (PMID 27106289)
- [Air Pollutants results in increased abundance of [Ozone co-treated with Soot]] which results in increased expression of HMGA1 mRNA (PMID 34911549)
- [Air Pollutants results in increased abundance of Ozone] which results in increased expression of HMGA1 mRNA (PMID 34911549)
- [Air Pollutants results in increased abundance of Particulate Matter] which results in increased expression of HMGA2 mRNA (PMID 36008994)
- [Air Pollutants results in increased abundance of [Ozone co-treated with Soot]] which results in increased expression of HMGB2 mRNA (PMID 34911549)
- [Air Pollutants results in increased abundance of Ozone] which results in increased expression of HMGB2 mRNA (PMID 34911549)
- [Air Pollutants results in increased abundance of Particulate Matter] which results in decreased expression of HMGB2 mRNA (PMID 36008994)
- [Air Pollutants results in increased abundance of [Ozone co-treated with Soot]] which results in increased expression of HMGB3 mRNA (PMID 34911549)
- [Air Pollutants results in increased abundance of Ozone] which results in increased expression of HMGB3 mRNA (PMID 34911549)
- [Air Pollutants results in increased abundance of [Ozone co-treated with Soot]] which results in decreased expression of HMGCS2 mRNA (PMID 34911549)
- [Air Pollutants results in increased abundance of Ozone] which results in decreased expression of HMGCS2 mRNA (PMID 27106289, 34911549)
- [Air Pollutants results in increased abundance of [Ozone co-treated with Soot]] which results in increased expression of HMGN2 mRNA (PMID 34911549)
- [Air Pollutants results in increased abundance of Ozone] which results in increased expression of HMGN2 mRNA (PMID 34911549)
- [Air Pollutants results in increased abundance of [Ozone co-treated with Soot]] which results in increased expression of HMMR mRNA (PMID 34911549)
- [Air Pollutants results in increased abundance of Ozone] which results in increased expression of HMMR mRNA (PMID 27106289, 34911549)
- [Air Pollutants results in increased abundance of Particulate Matter] which results in decreased expression of HMMR mRNA (PMID 36008994)
- [Air Pollutants results in increased abundance of [Ozone co-treated with Soot]] which results in increased expression of HMOX1 mRNA (PMID 34911549)
- [Air Pollutants results in increased abundance of Ozone] which results in increased expression of HMOX1 mRNA (PMID 22066571, 23019345, 26203683)
- [Air Pollutants results in increased abundance of Particulate Matter] which results in decreased expression of HMOX1 mRNA (PMID 29883952, 34037319)
- [Air Pollutants results in increased abundance of Particulate Matter] which results in decreased expression of HMOX1 protein (PMID 34037319, 37263574)
- [Air Pollutants results in increased abundance of Particulate Matter] which results in increased expression of HMOX1 mRNA (PMID 30682754, 36008994)
- [Air Pollutants results in increased abundance of Soot] which results in increased expression of HMOX1 mRNA (PMID 34911549)
- Oils, Volatile inhibits the reaction [[Air Pollutants results in increased abundance of Particulate Matter] which results in decreased expression of HMOX1 mRNA] (PMID 34037319)
- Oils, Volatile inhibits the reaction [[Air Pollutants results in increased abundance of Particulate Matter] which results in decreased expression of HMOX1 protein] (PMID 34037319)
- [Vitamin B 6 co-treated with Vitamin B 12 co-treated with Folic Acid] inhibits the reaction [[Air Pollutants results in increased abundance of Particulate Matter] which results in decreased expression of HMOX1 protein] (PMID 37263574)
- [Air Pollutants results in increased abundance of Particulate Matter] which results in increased expression of HNMT mRNA (PMID 32579111)
- [Air Pollutants results in increased abundance of [Ozone co-treated with Soot]] which results in increased expression of HNRNPA1 mRNA (PMID 34911549)
- [Air Pollutants results in increased abundance of Ozone] which results in increased expression of HNRNPA1 mRNA (PMID 34911549)
- [Air Pollutants results in increased abundance of Particulate Matter] which results in increased expression of HNRNPDL mRNA (PMID 32579111)
- [Air Pollutants results in increased abundance of Particulate Matter] which results in increased expression of HNRNPM mRNA (PMID 32579111)
- [Air Pollutants results in increased abundance of Ozone] which results in increased expression of HNRNPUL2 mRNA (PMID 27106289)
- [Air Pollutants results in increased abundance of [Ozone co-treated with Soot]] which results in increased expression of HOMER2 mRNA (PMID 34911549)
- [Air Pollutants results in increased abundance of Ozone] which results in decreased expression of HOMER2 mRNA (PMID 27106289)
- [Air Pollutants results in increased abundance of Ozone] which results in increased expression of HOMER2 mRNA (PMID 34911549)
- [Air Pollutants results in increased abundance of [Ozone co-treated with Soot]] which results in increased expression of HOOK1 mRNA (PMID 34911549)
- [Air Pollutants results in increased abundance of Particulate Matter] which results in decreased expression of HOOK2 mRNA (PMID 29883952)
- [Air Pollutants results in increased abundance of Ozone] which results in decreased expression of HOXA3 mRNA (PMID 34911549)
- [Air Pollutants results in increased abundance of Ozone] which results in decreased expression of HOXA5 mRNA (PMID 34911549)
- [Air Pollutants results in increased abundance of [Ozone co-treated with Soot]] which results in decreased expression of HOXB3 mRNA (PMID 34911549)
- [Air Pollutants results in increased abundance of Ozone] which results in decreased expression of HOXB4 mRNA (PMID 34911549)
- [Air Pollutants results in increased abundance of [Ozone co-treated with Soot]] which results in decreased expression of HOXB5 mRNA (PMID 34911549)
- [Air Pollutants results in increased abundance of Ozone] which results in decreased expression of HOXB5 mRNA (PMID 34911549)
- [Air Pollutants results in increased abundance of Ozone] which results in increased expression of HOXC10 mRNA (PMID 27106289)
- [Air Pollutants results in increased abundance of [Ozone co-treated with Soot]] which results in increased expression of HP mRNA (PMID 34911549)
- [Air Pollutants results in increased abundance of [Ozone co-treated with Soot]] which results in decreased expression of HPCAL4 mRNA (PMID 34911549)
- [Air Pollutants results in increased abundance of [Ozone co-treated with Soot]] which results in increased expression of HPDL mRNA (PMID 34911549)
- [Air Pollutants results in increased abundance of [Ozone co-treated with Soot]] which results in increased expression of HPF1 mRNA (PMID 34911549)
- [Air Pollutants results in increased abundance of [Ozone co-treated with Soot]] which results in decreased expression of HPGD mRNA (PMID 34911549)
- [Air Pollutants results in increased abundance of Ozone] which results in decreased expression of HPGD mRNA (PMID 27106289, 34911549)
- [Air Pollutants results in increased abundance of Particulate Matter] which results in decreased expression of HPGD mRNA (PMID 36008994)
- [Air Pollutants results in increased abundance of [Ozone co-treated with Soot]] which results in increased expression of HPGDS mRNA (PMID 34911549)
- [Air Pollutants results in increased abundance of Ozone] which results in increased expression of HPGDS mRNA (PMID 34911549)
- [Air Pollutants results in increased abundance of Particulate Matter] which results in increased expression of HPS4 mRNA (PMID 32579111)
- [Air Pollutants results in increased abundance of [Ozone co-treated with Soot]] which results in decreased expression of HPSE mRNA (PMID 34911549)
- [Air Pollutants results in increased abundance of Particulate Matter] which results in decreased expression of HPSE mRNA (PMID 36008994)
- [Air Pollutants results in increased abundance of [Ozone co-treated with Soot]] which results in increased expression of HPX mRNA (PMID 34911549)
- [Air Pollutants results in increased abundance of Ozone] which results in increased expression of HPX mRNA (PMID 27106289)
- [Air Pollutants results in increased abundance of [Ozone co-treated with Soot]] which results in decreased expression of HR mRNA (PMID 34911549)
- [Air Pollutants results in increased abundance of [Ozone co-treated with Soot]] which results in increased expression of HRAS mRNA (PMID 34911549)
- [Air Pollutants results in increased abundance of Ozone] which results in decreased expression of HRC mRNA (PMID 34911549)
- [Air Pollutants results in increased abundance of Particulate Matter] which results in increased expression of HRC mRNA (PMID 32780721)
- [Air Pollutants results in increased abundance of Ozone] which results in decreased expression of HRCT1 mRNA (PMID 34911549)
- [Air Pollutants results in increased abundance of Particulate Matter] which results in decreased expression of HRH2 mRNA (PMID 29883952)
- [Air Pollutants results in increased abundance of Particulate Matter] which results in increased expression of HRH3 mRNA (PMID 32579111)
- [Air Pollutants results in increased abundance of [Ozone co-treated with Soot]] which results in increased expression of HROB mRNA (PMID 34911549)
- [Air Pollutants results in increased abundance of Ozone] which results in increased expression of HROB mRNA (PMID 34911549)
- [Air Pollutants results in increased abundance of [Ozone co-treated with Soot]] which results in decreased expression of HS3ST1 mRNA (PMID 34911549)
- [Air Pollutants results in increased abundance of Ozone] which results in decreased expression of HS3ST1 mRNA (PMID 27106289, 34911549)
- [Air Pollutants results in increased abundance of Particulate Matter] which results in increased expression of HS6ST1 mRNA (PMID 32579111)
- [Air Pollutants results in increased abundance of Particulate Matter] which results in increased expression of HS6ST3 mRNA (PMID 29883952)
- [Air Pollutants results in increased abundance of Particulate Matter] which results in increased expression of HSBP1L1 mRNA (PMID 29883952)
- [Air Pollutants results in increased abundance of [Ozone co-treated with Soot]] which results in decreased expression of HSD11B1 mRNA (PMID 34911549)
- [Air Pollutants results in increased abundance of Ozone] which results in decreased expression of HSD11B1 mRNA (PMID 34911549)
- [Air Pollutants results in increased abundance of Particulate Matter] which results in increased expression of HSD11B1 mRNA (PMID 30682754)
- [Air Pollutants results in increased abundance of [Ozone co-treated with Soot]] which results in increased expression of HSD11B2 mRNA (PMID 34911549)
- [Air Pollutants results in increased abundance of Ozone] which results in increased expression of HSD11B2 mRNA (PMID 34911549)
- [Air Pollutants results in increased abundance of Particulate Matter] which results in decreased expression of HSD17B4 mRNA (PMID 36858098)
- [Air Pollutants results in increased abundance of [Ozone co-treated with Soot]] which results in increased expression of HSD17B7 mRNA (PMID 34911549)
- [Air Pollutants results in increased abundance of Ozone] which results in increased expression of HSD17B7 mRNA (PMID 34911549)
- [Air Pollutants results in increased abundance of Ozone] which results in decreased expression of HSD17B8 mRNA (PMID 34911549)
- [Air Pollutants results in increased abundance of Ozone] which results in decreased expression of HSD3B2 mRNA (PMID 27106289)
- [Air Pollutants results in increased abundance of Ozone] which results in increased expression of HSF2 mRNA (PMID 27106289)
- [Air Pollutants results in increased abundance of [Ozone co-treated with Soot]] which results in increased expression of HSP90AA1 mRNA (PMID 34911549)
- [Air Pollutants results in increased abundance of Particulate Matter] which results in increased expression of HSP90AA1 mRNA (PMID 34356074)
- [Air Pollutants results in increased abundance of [Ozone co-treated with Soot]] which results in decreased expression of HSPA12A mRNA (PMID 34911549)
- [Air Pollutants results in increased abundance of [Ozone co-treated with Soot]] which results in decreased expression of HSPA12B mRNA (PMID 34911549)
- [Air Pollutants results in increased abundance of Particulate Matter] which results in increased expression of HSPA1A mRNA (PMID 32579111)
- [Air Pollutants results in increased abundance of Soot] which results in increased expression of HSPA1A mRNA (PMID 34911549)
- [Air Pollutants results in increased abundance of Soot] which results in increased expression of HSPA1B mRNA (PMID 34911549)
- [Air Pollutants results in increased abundance of Particulate Matter] which results in decreased expression of HSPA5 mRNA (PMID 29883952)
- [Air Pollutants results in increased abundance of Particulate Matter] which results in increased expression of HSPA5 protein (PMID 37263574)
- [Vitamin B 6 co-treated with Vitamin B 12 co-treated with Folic Acid] inhibits the reaction [[Air Pollutants results in increased abundance of Particulate Matter] which results in increased expression of HSPA5 protein] (PMID 37263574)
- [Air Pollutants results in increased abundance of [Ozone co-treated with Soot]] which results in increased expression of HSPA8 mRNA (PMID 34911549)
- [Air Pollutants results in increased abundance of Soot] which results in increased expression of HSPA8 mRNA (PMID 34911549)
- [[Air Pollutants results in increased abundance of Ozone] which co-treated with Ovalbumin] results in increased phosphorylation of HSPB1 protein (PMID 24188200)
- [Air Pollutants results in increased abundance of Ozone] which results in increased phosphorylation of HSPB1 protein (PMID 25010831)
- SB 239063 inhibits the reaction [[[Air Pollutants results in increased abundance of Ozone] which co-treated with Ovalbumin] results in increased phosphorylation of HSPB1 protein] (PMID 24188200)
- sodium bisulfide inhibits the reaction [[Air Pollutants results in increased abundance of Ozone] which results in increased phosphorylation of HSPB1 protein] (PMID 25010831)
- [Air Pollutants results in increased abundance of Ozone] which results in decreased expression of HSPB7 mRNA (PMID 34911549)
- [Air Pollutants results in increased abundance of [Ozone co-treated with Soot]] which results in decreased expression of HSPG2 mRNA (PMID 34911549)
- [Air Pollutants results in increased abundance of Ozone] which results in decreased expression of HSPG2 mRNA (PMID 27106289, 34911549)
- [Air Pollutants results in increased abundance of Ozone] which results in decreased expression of HTR1D mRNA (PMID 27106289)
- [Air Pollutants results in increased abundance of Particulate Matter] which results in increased expression of HTT mRNA (PMID 32579111)
- [Air Pollutants results in increased abundance of [Ozone co-treated with Soot]] which results in decreased expression of HUNK mRNA (PMID 34911549)
- [Air Pollutants results in increased abundance of Particulate Matter] which results in decreased expression of HUNK mRNA (PMID 34356074)
- [Air Pollutants results in increased abundance of [Ozone co-treated with Soot]] which results in decreased expression of HVCN1 mRNA (PMID 34911549)
- [Air Pollutants results in increased abundance of [Ozone co-treated with Soot]] which results in decreased expression of HYAL1 mRNA (PMID 34911549)
- [Air Pollutants results in increased abundance of Ozone] which results in decreased expression of HYAL1 mRNA (PMID 34911549)
- [Air Pollutants results in increased abundance of [Ozone co-treated with Soot]] which results in decreased expression of HYAL2 mRNA (PMID 34911549)
- [Air Pollutants results in increased abundance of Ozone] which results in decreased expression of HYDIN mRNA (PMID 34911549)
- [Air Pollutants results in increased abundance of Ozone] which results in decreased expression of HYI mRNA (PMID 34911549)
- [Air Pollutants results in increased abundance of [Ozone co-treated with Soot]] which results in increased expression of HYLS1 mRNA (PMID 34911549)
- [Air Pollutants results in increased abundance of Ozone] which results in increased expression of HYLS1 mRNA (PMID 34911549)
- [Air Pollutants results in increased abundance of Particulate Matter] which results in increased expression of IARS1 mRNA (PMID 34356074)
- [Air Pollutants results in increased abundance of Particulate Matter] which results in increased expression of IBA57 mRNA (PMID 32579111)
- [Air Pollutants results in increased abundance of [Ozone co-treated with Soot]] which results in decreased expression of ICA1 mRNA (PMID 34911549)
- [Air Pollutants results in increased abundance of Particulate Matter] which results in increased expression of ICA1 mRNA (PMID 29883952)
- [Air Pollutants results in increased abundance of Ozone] which results in increased expression of ICAM1 mRNA (PMID 34911549)
- [Air Pollutants results in increased abundance of Particulate Matter] which results in increased expression of ICAM1 mRNA (PMID 35247710, 36008994)
- TLR3 protein affects the reaction [[Air Pollutants results in increased abundance of Particulate Matter] which results in increased expression of ICAM1 mRNA] (PMID 35247710)
- [Air Pollutants results in increased abundance of [Ozone co-treated with Soot]] which results in decreased expression of ICAM2 mRNA (PMID 34911549)
- [Air Pollutants results in increased abundance of Ozone] which results in decreased expression of ICAM2 mRNA (PMID 34911549)
- [Air Pollutants results in increased abundance of Particulate Matter] which results in decreased expression of ICAM2 mRNA (PMID 29883952)
- [Air Pollutants results in increased abundance of Particulate Matter] which results in increased expression of ICAM5 mRNA (PMID 32579111)
- [Air Pollutants results in increased abundance of Particulate Matter] which results in increased expression of ICMT mRNA (PMID 32579111)
- [Air Pollutants results in increased abundance of Particulate Matter] which results in increased expression of ICOSL mRNA (PMID 36008994)
- [Air Pollutants results in increased abundance of Ozone] which results in decreased expression of ID1 mRNA (PMID 34911549)
- [Air Pollutants results in increased abundance of Particulate Matter] which results in increased expression of ID1 mRNA (PMID 33241196, 36008994)
- [Air Pollutants results in increased abundance of Soot] which results in decreased expression of ID1 mRNA (PMID 34911549)
- [Air Pollutants results in increased abundance of [Ozone co-treated with Soot]] which results in decreased expression of ID3 mRNA (PMID 34911549)
- [Air Pollutants results in increased abundance of Ozone] which results in decreased expression of ID3 mRNA (PMID 34911549)
- [Air Pollutants results in increased abundance of Ozone] which results in decreased expression of ID4 mRNA (PMID 27106289)
- [Air Pollutants results in increased abundance of [Ozone co-treated with Soot]] which results in decreased expression of IDH3A mRNA (PMID 34911549)
- [Air Pollutants results in increased abundance of Soot] which results in decreased expression of IDH3A mRNA (PMID 34911549)
- [Air Pollutants results in increased abundance of Ozone] which results in increased expression of IDI1 mRNA (PMID 34911549)
- [Air Pollutants results in increased abundance of Particulate Matter] which results in decreased expression of IDI1 mRNA (PMID 29883952, 32780721)
- [Air Pollutants results in increased abundance of Particulate Matter] which results in increased expression of IDI1 mRNA (PMID 32579111)
- [Air Pollutants results in increased abundance of [Ozone co-treated with Soot]] which results in decreased expression of IDO1 mRNA (PMID 34911549)
- [Air Pollutants results in increased abundance of Ozone] which results in increased expression of IDO1 mRNA (PMID 36675130)
- [Air Pollutants results in increased abundance of Ozone] which results in decreased expression of IER2 mRNA (PMID 34911549)
- [Air Pollutants results in increased abundance of Particulate Matter] which results in increased expression of IER3 mRNA (PMID 30682754)
- [Air Pollutants results in increased abundance of [Ozone co-treated with Soot]] which results in decreased expression of IFFO1 mRNA (PMID 34911549)
- [Air Pollutants results in increased abundance of Particulate Matter] which results in decreased expression of IFFO1 mRNA (PMID 29883952)
- [Air Pollutants results in increased abundance of Particulate Matter] which results in increased expression of IFFO2 mRNA (PMID 32579111)
- [Air Pollutants results in increased abundance of Particulate Matter] which results in increased expression of IFI202B mRNA (PMID 36008994)
- [Air Pollutants results in increased abundance of [Ozone co-treated with Soot]] which results in decreased expression of IFI203 mRNA (PMID 34911549)
- [Air Pollutants results in increased abundance of Particulate Matter] which results in increased expression of IFI203 mRNA (PMID 36008994)
- [Air Pollutants results in increased abundance of [Ozone co-treated with Soot]] which results in decreased expression of IFI204 mRNA (PMID 34911549)
- [Air Pollutants results in increased abundance of Particulate Matter] which results in increased expression of IFI204 mRNA (PMID 36008994)
- [Air Pollutants results in increased abundance of Ozone] which results in increased expression of IFI205 mRNA (PMID 27106289)
- [Air Pollutants results in increased abundance of Particulate Matter] which results in increased expression of IFI205 mRNA (PMID 36008994)
- [Air Pollutants results in increased abundance of [Ozone co-treated with Soot]] which results in decreased expression of IFI206 mRNA (PMID 34911549)
- [Air Pollutants results in increased abundance of Ozone] which results in decreased expression of IFI206 mRNA (PMID 34911549)
- [Air Pollutants results in increased abundance of [Ozone co-treated with Soot]] which results in decreased expression of IFI208 mRNA (PMID 34911549)
- [Air Pollutants results in increased abundance of Ozone] which results in decreased expression of IFI208 mRNA (PMID 34911549)
- [Air Pollutants results in increased abundance of [Ozone co-treated with Soot]] which results in decreased expression of IFI209 mRNA (PMID 34911549)
- [Air Pollutants results in increased abundance of Ozone] which results in decreased expression of IFI209 mRNA (PMID 34911549)
- [Air Pollutants results in increased abundance of Particulate Matter] which results in increased expression of IFI209 mRNA (PMID 36008994)
- [Air Pollutants results in increased abundance of Particulate Matter] which results in increased expression of IFI211 mRNA (PMID 36008994)
- [Air Pollutants results in increased abundance of [Ozone co-treated with Soot]] which results in decreased expression of IFI213 mRNA (PMID 34911549)
- [Air Pollutants results in increased abundance of Ozone] which results in decreased expression of IFI213 mRNA (PMID 34911549)
- [Air Pollutants results in increased abundance of [Ozone co-treated with Soot]] which results in decreased expression of IFI214 mRNA (PMID 34911549)
- [Air Pollutants results in increased abundance of Ozone] which results in decreased expression of IFI27 mRNA (PMID 34911549)
